Okadaic Acid
Bos taurus, Comparative Toxicogenomics Database, MeSH D019319

Interactions in context:
- [Okadaic Acid co-treated with pervanadate] promotes the reaction [ALB protein results in increased phosphorylation of MAPK1 protein] (PMID 23994741)
- [Okadaic Acid co-treated with pervanadate] promotes the reaction [ALB protein results in increased phosphorylation of MAPK3 protein] (PMID 23994741)
- Okadaic Acid inhibits the reaction [Troglitazone results in decreased activity of and results in decreased phosphorylation of RPS6KB1 protein] (PMID 16825603)
